COVID-19 Mechanisms in the Human Body—What We Know So Far
COVID-19 Mechanisms in the Human Body—What We Know So Far. Ashutosh Kumar, et al. Front Immunol. 2021;12:693938. PMC8592035, F6

A schema for ACE2-mediated dysfunction of vascular endothelium leading to thrombosis in COVID-19 patients. (Binding of SARS-CoV-2 to ACE2 receptor expressed at the vascular endothelial cell surface leads to internalization and replication of the virus inside the cell and consequently endothelial dysfunction that activates prothrombotic cascade. Additionally, SARS-CoV-2 binding induces downregulation of ACE2, resulting in imbalances of ACE/ACE2 ratio, and dysregulation of RAAS, favoring prothrombosis. Both of these stated mechanisms in consequence also induce activation and aggregation of the platelets, altogether culminating in intravascular thrombosis. Furthermore, NETs that cause increased concentrations of intracellular ROS in neutrophils inducing vascular endothelial dysfunction and activation of coagulation pathways. Furthermore, hypoxia-induced hyperviscosity and upregulation of the HIF-1α signaling pathway can be contributing to the vascular thrombosis.) HIF-1α, hypoxia-inducible factor 1alpha; NETs, neutrophil extracellular traps; ROS, reactive oxygen species; ACE2, angiotensin-converting enzyme-2; TMPRSS2, transmembrane serine protease 2; COVID-19, coronavirus disease 2019; SARS-CoV-2, severe acute respiratory syndrome coronavirus 2; RAAS, renin–angiotensin–aldosterone system.

Automatic matches of the figure's words to Mus musculus gene names (unchecked): Ace2, Tmprss2, Hif1a
